EC 2.3.1.74, naringenin-chalcone synthase (SABIO-RK enzyme)
Other names: malonyl-CoA:4-coumaroyl-CoA malonyltransferase (cyclizing); chalcone synthase; flavanone synthase; 6'-deoxychalcone synthase; chalcone synthetase; DOCS; CHS
Class: Transferases > Acyltransferases > Acyltransferases

Reactions measured:
- 3 Malonyl-CoA + 4-Coumaroyl-CoA <-> 4 Coenzyme A + 3 CO2 + Naringenin chalcone
- 4-Coumaroyl-CoA <-> Isoliquiritigenin
- 3 Malonyl-CoA + Cinnamoyl-CoA <-> 4 Coenzyme A + 3 CO2 + (2RS)-4-Arsono-2-hydroxybutanoyl phosphate
- 3 Malonyl-CoA + Cinnamoyl diketide-NAC <-> 3 Coenzyme A + 3 CO2 + (2RS)-4-Arsono-2-hydroxybutanoyl phosphate + Gossylic nitrile 1,1'-diacetate
- 3 Malonyl-CoA + Benzyloxycarbonyl-alpha-L-glutamyl(gamma-glycineethylester)glycine <-> 4 CO2 + (2RS)-4-Arsono-2-hydroxybutanoyl phosphate + 3 Cinnamoyl-NAC + Gossylic nitrile 1,1'-diacetate
- 3 Malonyl-CoA + Cinnamoyl-CoA <-> 4 Coenzyme A + 3 CO2 + 2',4',6'-Trihydroxychalcone
- 3 Malonyl-CoA + Cinnamoyl-NAC <-> 3 Coenzyme A + 3 CO2 + 2',4',6'-Trihydroxychalcone + N-Acetylcysteamine
- 3 Malonyl-CoA + Cinnamoyl diketide-NAC <-> 3 Coenzyme A + 4 CO2 + 2',4',6'-Trihydroxychalcone + N-Acetylcysteamine
- Malonyl-CoA <-> CO2 + Acetyl-CoA
- Coenzyme A + Chalcone synthase <-> Enzyme-Coenzyme A complex
- Acetyl-CoA + Chalcone synthase <-> Enzyme-Acetyl-CoA complex
- 4 Coenzyme A + 3 Malonyl-CoA + 3-Coumaroyl-CoA <-> 3 CO2 + 5,7,3'-Trihydroxyflavanone
- 3 Malonyl-CoA + 2-Coumaroyl-CoA <-> 4 Coenzyme A + 3 CO2 + 5,7,2'-Trihydroxyflavanone
- 3 Malonyl-CoA + Phenylpropionyl-CoA <-> 4 Coenzyme A + 3 CO2 + 3-Phenylpropionyl chalcone
- 3 Malonyl-CoA + 4-Methylcinnamoyl-CoA <-> Unknown + 4 Coenzyme A + 3 CO2
- 3 Malonyl-CoA + Feruloyl-CoA <-> 4 Coenzyme A + 3 CO2 + Homoeriodictyol chalcone
- 3 Malonyl-CoA + Phenylacetyl-CoA <-> Unknown + 4 Coenzyme A + 3 CO2
- 3 Malonyl-CoA + Benzoyl-CoA <-> Unknown + 4 Coenzyme A + 3 CO2
- Acetyl-CoA + 2 Malonyl-CoA <-> 3 Coenzyme A + 2 CO2 + Triacetate lactone
- 3 Malonyl-CoA + Butanoyl-CoA <-> Unknown + 4 Coenzyme A + 3 CO2
- 3 Malonyl-CoA + n-Valeryl-CoA <-> Unknown + 4 Coenzyme A + 3 CO2
- 3 Malonyl-CoA + Hexanoyl-CoA <-> Unknown + 4 Coenzyme A + 3 CO2
- 3 Malonyl-CoA + Heptanoyl-CoA <-> Unknown + 4 Coenzyme A + 3 CO2
- 3 Malonyl-CoA + Octanoyl-CoA <-> Unknown + 4 Coenzyme A + 3 CO2
- 3 Malonyl-CoA + N-Methylanthraniloyl-CoA <-> H2O + 4 Coenzyme A + 3 CO2 + N-Methylanthraniloyltriacetic acid lactone
- 3 Malonyl-CoA + 4-Coumaroyl-CoA <-> 4 Coenzyme A + 3 CO2 + p-Coumaroyltriacetic acid lactone